Pathway figure: Neuroinflammatory pathway following estrogen deficiency
Paper: Menopause-Associated Depression: Impact of Oxidative Stress and Neuroinflammation on the Central Nervous System—A Review. Gengfan Liang, et al. Biomedicines. 2024 Jan;12(1). PMC10813042, F2
Automatic matches of the figure's words to Homo sapiens gene names (unchecked): IL1A, IL1B, IL6, TNF, IDO1, BDNF, BDNF-AS

Caption: Neuroinflammatory pathway following estrogen deficiency. (1) Estrogen can inhibit the secretion of inflammatory factors by T cells and macrophages, and the decrease in estrogen levels leads to chronic inflammation during perimenopause, resulting in an increase in inflammatory mediators in peripheral blood. (2) These peripheral cytokines will directly or indirectly reach the brain via different specific or non-specific pathways. (3) In premenopause, β-estradiol inhibits microglia-mediated astrocytic activation to alleviate neuroinflammation and the secretion of inflammatory mediators by microglia. On the other hand, in perimenopause, estrogen deficiency allows inflammatory cytokines to activate microglia in the brain, which then produce other inflammatory mediators. (4) IL-β, IL-6, and TNF-α reduce the synthesis of 5-HT by stimulating indoleamine 2,3-dioxygenase (IDO). (5) IDO can convert tryptophan into kynurenine, and the activation of the kynurenine pathway results in the production of ROS and RNS. On the other hand, superoxide anion radicals can cause superinduction of the kynurenine pathway. (6) ROS and RNS reduce the synthesis of 5-HT by stimulating IDO and the kynurenine pathway. (7) Neuroglia secrete serotonin, which then promotes BDNF secretion. (8) Similarly, estrogen can promote the synthesis and secretion of BDNF; therefore, after menopause, insufficient estrogen can lead to a decrease in BDNF synthesis. (9) IL-β, IL-6, and TNF-α can inhibit the neuroprotective effect of BDNF. (10) IL-β, IL-6, TNF-α can promote the production of ROS in mitochondria. Furthermore, the ROS can also promote the synthesis and release of inflammatory factors. (11) Estrogen can reduce ROS production by promoting the synthesis of antioxidant enzymes, and insufficient estrogen during perimenopause leads to an increase in ROS. (12) ROS can lead to lipid, DNA, and protein oxidation and damage in the brain. (13) ROS reduces the production of monoaminergic neurotransmitters and other aminergic compounds. (14) IL-β decreases the rate-limiting enzyme in noradrenaline. (15) IL-β, IL-6, and TNF-α can suppress GABAergic inhibitory transmission
